Reaction: glutathione [side 1] = glutathione [side 2]
Mass and charge balanced. Transport between compartments.
Compounds:
- glutathione (MNXM490899; chebi:57925), C10H16N3O6S, charge -1, SMILES [NH3+][C@@H](CCC(=O)N[C@@H](CS)C(=O)NCC(=O)[O-])C(=O)[O-]

The same reaction in each source database:
- BiGG: Reduced glutathione [model boundary] = Reduced glutathione [extracellular]
- BiGG: Reduced glutathione [cytosol] = Reduced glutathione [extracellular]
- BiGG: Reduced glutathione [periplasm] = Reduced glutathione [extracellular]
- BiGG: Reduced glutathione [mitochondrion] = Reduced glutathione [cytosol]
- BiGG: Reduced glutathione [endoplasmic reticulum] = Reduced glutathione [cytosol]
- BiGG: Reduced glutathione [u] = Reduced glutathione [chloroplast]
- BiGG: Reduced glutathione [peroxisome] = Reduced glutathione [cytosol]
- Rhea: glutathione(in) = glutathione(out)
- ModelSEED: GSH [inside] = GSH [outside]
- ModelSEED: GSH [outside] = GSH [inside]
- VMH: Reduced glutathione [extracellular] => Reduced glutathione [cytosol]
- VMH: Reduced glutathione [periplasm] => Reduced glutathione [cytosol]
- VMH: Reduced glutathione [extracellular] => Reduced glutathione [periplasm]
- VMH: Reduced glutathione [cytosol] => Reduced glutathione [endoplasmic reticulum]
- VMH: Reduced glutathione [cytosol] => Reduced glutathione [peroxisome]
- VMH: Reduced glutathione [cytosol] => Reduced glutathione [extracellular]

Names: Reduced glutathione exchange; Glutathione transport; Glutathione transport via diffusion (extracellular to periplasm); Glutathionetransport,mitochondrial; Glutathione transport via diffusion; Reduced glutathione transport via diffusion, lumen; Gthrd transport; glutathione transport via diffusion (extracellular to periplasm); GTHRDtex; TRANS-RXNBWI-115404.ce; glutathione transport; glutathione transport via diffusion; TR_met857_c_r; TR_met857_c_v

Source identifiers: BiGG EX_gthrd_e, BiGG GTHRDt2, BiGG GTHRDtex, BiGG GTHRDtm, BiGG GTHRDtr, BiGG GTHRDtu, BiGG Gthrdtg, Rhea 74819, ModelSEED rxn08677, ModelSEED rxn10829, ModelSEED rxn31957, ModelSEED rxn31963, VMH GTHRDt2, VMH GTHRDt2pp, VMH GTHRDtex, VMH GTHRDtr, VMH HMR_9014, VMH r1493
MetaNetX MNXR100449
